Hippo signalling pathway in Drosophila and mammals
Emerging role of Hippo signalling pathway in bladder cancer. Jianling Xia, et al. J Cell Mol Med. 2018 Jan;22(1):4-15. PMC5742740, Figure 1

The Hippo signalling pathway in Drosophila and mammals. (A) The Drosophila Hippo pathway. In Drosophila, when Yki is relieved from inhibition through phosphorylation‐dependent or phosphorylation‐independent mechanisms, its nuclear translocation then drives target gene expression to regulate cellular proliferation and apoptosis. The phosphorylation mechanism depends on the core kinase cascade including Hpo, Wts, Sav and Mats. (B) The mammalian Hippo pathway. In mammals, YAP1 and TAZ localize to the nucleus to interact with TEAD, driving target gene expression to regulate cellular proliferation and apoptosis. After phosphorylation, MST1/2 in turn phosphorylates LATS1/2, facilitated by scaffold proteins SAV1 and MOB1. MOB1 also phosphorylates and activates LATS1/2. Activated LATS1/2 phosphorylate YAP1 and TAZ. YAP1 interacts with Mask1/2 to form complex.

Automatic matches of the figure's words to Homo sapiens gene names (unchecked): SAV1, MST1, LATS2, LATS1, YAP1
